TGF-beta-mediated inhibition of TAF7 via TRIM26
Organism: Homo sapiens
Type: Gene Ontology causal activity model
Gene products: MYC, SMAD3, TAF7, TGFB1, TRIM26

Steps, upstream to downstream:
1. cytokine activity, enabled by TGFB1 [biological aspect of ancestor: GO_REF:0000033]
   occurs in: extracellular region [PMID 32644293]
   part of: SMAD protein signal transduction [GO_REF:0000033]
   indirectly positively regulates (+) step 3 (SMAD3 DNA-binding transcription factor activity) [direct assay: PMID 29203640]

2. DNA-binding transcription repressor activity, RNA polymerase II-specific, enabled by MYC [direct assay: PMID 29203640]
   occurs in: nucleus [PMID 11793365]
   part of: negative regulation of transcription initiation by RNA polymerase II [PMID 29203640]
   removes input for (-) step 3 (SMAD3 DNA-binding transcription factor activity) [direct assay: PMID 29203640]

3. DNA-binding transcription factor activity, enabled by SMAD3 [direct assay: PMID 21947082]
   input: TRIM26 [PMID 29203640]
   occurs in: nucleus [PMID 21947082]
   part of: SMAD protein signal transduction [GO_REF:0000033]
   indirectly positively regulates (+) step 4 (TRIM26 ubiquitin protein ligase activity) [direct assay: PMID 21947082]

4. ubiquitin protein ligase activity, enabled by TRIM26 [direct assay: PMID 29203640]
   input: TAF7 [PMID 29203640]
   occurs in: nucleus [PMID 25763818]
   part of: proteasome-mediated ubiquitin-dependent protein catabolic process [PMID 29203640]
   directly negatively regulates (-) step 5 (TAF7 RNA polymerase II general transcription initiation factor activity) [direct assay: PMID 29203640]

5. RNA polymerase II general transcription initiation factor activity, enabled by TAF7 [direct assay: PMID 9603525]
   occurs in: nucleus [PMID 29203640]
   part of: positive regulation of transcription by RNA polymerase II [PMID 12676957, PMID 17884155]